A microbial biotransformation rule
Aerobic Likelihood: Neutral
EAWAG-BBD Reaction(s):
- 4-Maleylacetoacetate ([O-]C(=O)CC(=O)CC(=O)\C=C/C([O-])=O) => Fumarylacetoacetate ([O-]C(=O)CC(=O)CC(=O)\C=C\C([O-])=O); catalysed by maleylacetoacetate isomerase (EC 5.2.1.2); reference: Hagedorn SR, Chapman PJ. J Bacteriol (1985) 163(2): 803-5.
Comments:
This rule is part of the lower hydroquinone pathway super rule.

Rule bt0290: 4-Maleylacetoacetate derivative -> Fumarylacetoacetate derivative.